deoxyherqueinone (cpd38732) in ModelSEED biochemistry

formula C20H20O6, charge 0; SMILES C=c1cc(O)c2c(O)c(OC)c(O)c3c(O)c4c(c1c23)O[C@H](C)C4(C)C; InChIKey MOFOKBGNNZPMIF-MRVPVSSYSA-N

Synonyms: (9R)-3,7-dihydroxy-5-methoxy-1,8,8,9-tetramethyl-6-oxo-8,9-dihydro-6H-phenaleno[1,2-b]furan-4-olate

ChEBI 145874

Formed in:
- S-Adenosyl-L-methionine + (2'R)-atrovenetin <=> S-Adenosyl-homocysteine + H+ + deoxyherqueinone (rxn55304)
Consumed in:
- NADPH + O2 + H+ + deoxyherqueinone => H2O + NADP + herqueinone (rxn55305)